Data on one enzyme class from the literature (BRENDA)
Substrates and products in Humulus lupulus: dimethylallyl diphosphate + 2-methyl-1-[2,4,6-trihydroxy-3-(3-methylbut-2-en-1-yl)phenyl]propan-1-one -> diphosphate + deoxycohumulone [Zuurbier 1998]; dimethylallyl diphosphate + 3-methyl-1-[2,4,6-trihydroxy-3-(3-methylbut-2-en-1-yl)phenyl]propan-1-one -> diphosphate + deoxyhumulone [Zuurbier 1998]; dimethylallyl diphosphate + 2-methyl-1-[2,4,6-trihydroxy-3-(3-methylbut-2-en-1-yl)phenyl]propan-1-one -> diphosphate + ? [Li 2015]; dimethylallyl diphosphate + 3-methyl-1-[2,4,6-trihydroxy-3-(3-methylbut-2-en-1-yl)phenyl]propan-1-one -> diphosphate + ? [Li 2015]; dimethylallyl diphosphate + a 2-acyl-4,6-bisprenylphloroglucinol -> diphosphate + a 2-acyl-4,6,6-trisprenylcyclohexa-2,4-dien-1-one [Li 2015]
Function in Humulus lupulus: physiological function (prenyltransferase PT2 catalyzes the last two prenylation steps in the beta-bitter acid pathway. Coexpression of codon-optimized prenyltransferases PT1L and PT2 in yeast leads to the production of bitter acids. PT1L/PT2 forms and functions as a complex in membranes. PT1L catalyzes the first prenylation step, and PT2 catalyzes the two subsequent prenylation steps) [Li 2015]
Localisation in Humulus lupulus: chloroplast [Li 2015]
Variants in Humulus lupulus: mutation of the Asp in Asp-rich motifs in PT1L to Ala and coexpression with wild-type prenyltransferase, the mutant strain does not produce any prenylated products. A truncated variant lacking 83 amino acid from the start codon, displays much higher activity than wild-type [Li 2015]
Cloning in Humulus lupulus: expression in Saccharomyces cerevisiae [Li 2015]
Application in Humulus lupulus: analysis (HPLC assay for the prenylation reactions, measuring enzyme activities measured in protein extracts from hop flowerbudsflowers and young cones) [Zuurbier 1998]

Enzyme: EC 2.5.1.137: 2-acyl-4-prenylphloroglucinol 6-prenyltransferase.
Synonyms: aromatic prenyltransferase, PT2
MetaCyc pathways: adlupulone and adhumulone biosynthesis; colupulone and cohumulone biosynthesis; hyperforin and adhyperforin biosynthesis; lupulone and humulone biosynthesis
Protein in Humulus lupulus: studied in [Zuurbier 1998]; A0A0B4ZTQ2 [Li 2015]
Names used in Humulus lupulus: aromatic prenyltransferase [Li 2015]; PT2 [Li 2015]

References:
[Zuurbier 1998] Zuurbier, K.; Fung, S.; Scheffer, J.; Verpoorte, R. In-vitro prenylation of aromatic intermediates in the biosynthesis of bitter acids in Humulus lupulus (1998), Phytochemistry, 49, 2315-2322.
[Li 2015] Li, H.; Ban, Z.; Qin, H.; Ma, L.; King, A.J.; Wang, G. A heteromeric membrane-bound prenyltransferase complex from hop catalyzes three sequential aromatic prenylations in the bitter acid pathway (2015), Plant Physiol., 167, 650-659.